Organism: Homo sapiens

Regulation collected from pathway and interaction resources:
1. PRKCA (Protein kinase C alpha type) inhibits (majority of sources) or activates [this gene product] [Adhesome, CancerCellMap, HPRD, PhosphoPoint, PhosphoSite, SIGNOR, Wang, iPTMnet, phosphoELM; PMID 10477766, 10592173, 12919677, 15121854, 17615294, 19005215, 20870721, 22824799]
2. ERBB2 (Receptor tyrosine-protein kinase erbB-2) acts on [this gene product] [CancerCellMap, HPRD, NetPath, PhosphoPoint, SPIKE, Wang; PMID 10744756, 11375975, 11331299, 16713569]
3. LAMB1 (Laminin subunit beta-1) activates [this gene product] [CellTalkDB, Fantom5, HPMR, NetPath, Reactome, STRING, Wang, iTALK; PMID 32196115, 10842354, 11733063, 7721947]
4. LAMC1 (Laminin subunit gamma-1) activates [this gene product] [CellTalkDB, Fantom5, NetPath, Reactome, STRING, Wang, iTALK; PMID 32196115, 10671376, 11733063, 7721947]
5. FGFR1 (Fibroblast growth factor receptor 1) acts on [this gene product] [PhosphoSite, Sparser, iPTMnet; PMID 11438664, 23677256, 26918348]
6. LAMA1 (Laminin subunit alpha-1) acts on [this gene product] [CellTalkDB, Fantom5, HPMR, NetPath, STRING, Wang, iTALK; PMID 32196115, 10842354, 7721947]
7. LAMA3 (Laminin subunit alpha-3) activates [this gene product] [CellTalkDB, NetPath, Reactome, Wang; PMID 32196115, 12867433, 8143784]
8. LAMA5 (Laminin subunit alpha-5) activates [this gene product] [CellTalkDB, Fantom5, NetPath, Reactome, STRING, Wang, iTALK; PMID 32196115, 10671376, 11733063]
9. LAMB2 (Laminin subunit beta-2) activates [this gene product] [CellTalkDB, NetPath, Reactome, Wang; PMID 32196115, 10671376, 7721947]
10. LAMB3 (Laminin subunit beta-3) activates [this gene product] [CellTalkDB, Fantom5, NetPath, Reactome, STRING, Wang, iTALK; PMID 32196115, 12867433, 8143784]
11. LAMC2 (Laminin subunit gamma-2) activates [this gene product] [CellTalkDB, Fantom5, HPMR, NetPath, Ramilowski2015, Reactome, STRING, Wang, connectomeDB2020, iTALK; PMID 10842354, 12867433, 8143784]
12. MET (Hepatocyte growth factor receptor) acts on [this gene product] [CancerCellMap, Cellinker, HPRD, NetPath, PhosphoPoint, SPIKE, Wang; PMID 11733063, 14602071, 28536399]
13. PTK2 (Focal adhesion kinase 1) activates [this gene product] [Adhesome, CancerCellMap, HPRD, NetPath, PhosphoPoint; PMID 10592173, 12110680, 7721947]
14. EGFR (Epidermal growth factor receptor) activates [this gene product] [InnateDB, NetPath, Wang; PMID 19940114, 11684709]
15. LAMA2 (Laminin subunit alpha-2) activates [this gene product] [CellTalkDB, Fantom5, NetPath, STRING, Wang, iTALK; PMID 32196115, 7721947]
16. PRKCD (Protein kinase C delta type) activates [this gene product] [CancerCellMap, Cui2007, HPRD, PhosphoPoint, Wang; PMID 11389095, 12919677]
17. PRKD1 (Serine/threonine-protein kinase D1) activates [this gene product] [PhosphoSite, Wang, iPTMnet; PMID 22357621, 26580203]
18. CASP3 (Caspase-3) inhibits (majority of sources) or activates [this gene product] [SPIKE, Wang; PMID 17178732]
19. CASP7 (Caspase-7) inhibits (majority of sources) or activates [this gene product] [SPIKE, Wang; PMID 17178732]
20. CSK (Tyrosine-protein kinase CSK) activates [this gene product] [Adhesome; PMID 10592173]
21. DOK1 (Docking protein 1) inhibits [this gene product] [SIGNOR; PMID 19118207]
22. DUSP18 (Dual specificity protein phosphatase 18) activates [this gene product] [Fantom5, HPMR, Wang, iTALK; PMID 10842354]
23. ECM1 (Extracellular matrix protein 1) acts on [this gene product] [HuRI, connectomeDB2020; PMID 29059156]
24. EGF (Pro-epidermal growth factor) activates [this gene product] [BEL-Large-Corpus, Wang; PMID 17081983]
25. FYN (Tyrosine-protein kinase Fyn) acts on [this gene product] [Adhesome, CancerCellMap, HPRD, NetPath, PhosphoPoint, SPIKE, Wang; PMID 11684709]
26. ITGB1BP1 (Integrin beta-1-binding protein 1) inhibits [this gene product] [SIGNOR; PMID 19118207]
27. LAMC3 (Laminin subunit gamma-3) acts on [this gene product] [CellTalkDB, Fantom5, STRING, Wang, iTALK; PMID 32196115]
28. MMP7 (Matrilysin) activates [this gene product] [CancerCellMap, Cui2007, Wang; PMID 9344615]
29. PRKACA (cAMP-dependent protein kinase catalytic subunit alpha) inhibits (majority of sources) or activates [this gene product] [PhosphoSite, SIGNOR, Wang, iPTMnet, phosphoELM; PMID 17615294]
30. SRC (Proto-oncogene tyrosine-protein kinase Src) activates [this gene product] [Adhesome, Wang; PMID 10592173]
31. TLN1 (Talin-1) activates [this gene product] [SIGNOR, Wang; PMID 19118207]
32. YES1 (Tyrosine-protein kinase Yes) acts on [this gene product] [CancerCellMap, Cui2007, HPRD, NetPath, PhosphoPoint, SPIKE, Wang; PMID 11684709]
33. Signalling regulators without a cited paper, each activates [this gene product]: AKT1, CHAD, COL11A1, COL11A2, COL1A1, COL1A2, COL2A1, COL3A1, COL4A1, COL4A2, COL4A4, COL4A6, COL5A1, COL5A2, COL5A3, COL6A1, COL6A2, COL6A3, COL6A6, COMP, FN1, FOSL1, IBSP, JUNB, LAMA4, PDPK1, PRKCE, PRKCQ, RELN, SPP1, THBS1, THBS2, THBS3, THBS4, TNC, TNN, TNR, TNXB, TP63, VTN, VWF [Wang]; BAG4, SUFU, WNT1 [Cui2007, Wang]
34. Signalling regulators without a cited paper, each inhibits [this gene product]: CAPN1, CAPN2, MAX, MYC, ZBTB17 [Wang]
35. Signalling regulators without a cited paper, each acts on [this gene product]: MAPK3, RPS6KA1 [PhosphoSite, iPTMnet, phosphoELM]; PRKD2 [iPTMnet]
36. SNAI2 (Zinc finger protein SNAI2) represses transcription of [this gene product] [GOA, ReMap, DoRothEA confidence D; PMID 16707493]
37. ZEB1 (Zinc finger E-box-binding homeobox 1) represses transcription of [this gene product] [DoRothEA-A, HTRI, HTRIdb, TRRUST, DoRothEA confidence A; PMID 20729552]
38. hsa-miR-200c targets the mRNA of [this gene product] [miRTarBase; PMID 36995683]
39. hsa-miR-204-5p targets the mRNA of [this gene product] [miRecords; PMID 20369013]
40. Phosphorylation at Ser1356 by PRKCA [KEA, PhosphoSite, phosphoELM; PMID 15121854]; MAPK3 [PhosphoSite, phosphoELM]
41. Phosphorylation at Ser1360 by PRKCA [KEA, PhosphoSite, SIGNOR, phosphoELM; PMID 15121854]
42. Phosphorylation at Ser1364 by PRKCA [KEA, PhosphoSite, phosphoELM; PMID 15121854]; PRKACA [PhosphoSite, SIGNOR, phosphoELM; PMID 17615294]; RPS6KA1 [PhosphoSite, phosphoELM]
43. Phosphorylation at Ser1424 by PRKCA [PhosphoSite]
44. Phosphorylation at Ser1494 by PRKCA [PhosphoSite, SIGNOR; PMID 15121854]
45. Phosphorylation at Tyr1564 by FGFR1 [PhosphoSite, Sparser; PMID 26918348]
46. Phosphorylation at Thr1736 by PRKD1 [PhosphoSite]; PRKD2 [PhosphoSite]
47. Binding partners, no direction known: ALOX12 [HINT, HPRD, Lit-BM-17, SPIKE; PMID 10727209, 26037302, 16713569]; ATXN1 [HPRD, SPIKE; PMID 16713569]; CAV1 [Adhesome, Wang; PMID 10592173]; CLCA1 [CancerCellMap, Cui2007, HPRD, NetPath, Wang; PMID 12110680, 14512419]; CLCA2 [CancerCellMap, Cui2007, HPRD, NetPath, Wang; PMID 12110680, 14512419, 14602071]; COL17A1 [BioGRID, CancerCellMap, Cui2007, HPRD, Lit-BM-17, NetPath, SPIKE, Wang; PMID 9500991, 12482924, 9087447, 9660880, 14668477, 16713569]; DST [Cui2007, HPRD, NetPath, SPIKE, Wang; PMID 10637308, 14668477, 12482924, 16713569]; EIF6 [Cui2007, HPRD, Lit-BM-17, NetPath, SPIKE, Wang; PMID 9374518, 16713569]; ERBIN [Cui2007, HPRD, Lit-BM-17, NetPath, SPIKE, Wang; PMID 11375975, 16713569]; FLNA [Adhesome, SPIKE, Wang; PMID 15225631]; GRB2 [Adhesome, HPRD, SPIKE; PMID 9171350, 16713569]; HIPK2 [Cui2007, Wang]; ITGA3 [Adhesome, Wang; PMID 16878156, 25808491]; ITGA6 [Adhesome, CancerCellMap, Cui2007, HINT, HPRD, IntAct, NetPath, SPIKE, Wang; PMID 10926936, 21880726, 2649503, 8707838, 9660880, 11438664, 12867433, 33961781, 35657344, 10671376, 11331299, 11684709, 11733063, 14602071, 7721947, 8143784]; [this gene product] [HINT, NetPath; PMID 19242489, 19622870, 25849406, 10671376, 11331299, 11375975, 11684709, 11733063, 12110680, 12441134, 12482924, 12867433, 12919677, 14512419, 14602071, 17158954, 7721947, 8143784, 9374518, 9531560, 9660880]; PIK3R2 [CancerCellMap, Cui2007, NetPath, Wang; PMID 11733063, 7721947, 8143784]; PIK3R3 [CancerCellMap, Cui2007, NetPath, Wang; PMID 11733063, 12867433, 7721947, 8143784]; PLAUR [Adhesome, Wang; PMID 11290756]; PLEC [Adhesome, CancerCellMap, Cui2007, HINT, HPRD, Lit-BM-17, NetPath, SPIKE, Wang; PMID 19242489, 10525545, 14517317, 9247637, 9531560, 11328943, 14668477, 16713569]; PTPN5 [Cui2007, Wang]; PTPN6 [Cui2007, Wang]; SHC1 [Adhesome, BioGRID, CancerCellMap, Cui2007, ELM, HPRD, LMPID, NetPath, SPIKE, Wang; PMID 11044453, 11733063, 9171350]; SREBF2 [SPIKE; PMID 20936779]; STAT5B [Cui2007, Wang]; USP6NL [Cui2007, Wang]; VIM [Adhesome, CancerCellMap, Cui2007, HPRD, NetPath, SPIKE, Wang; PMID 12441134, 11331299, 7721947, 9344587]; YWHAB [CancerCellMap, HPRD, NetPath, Wang; PMID 12919677]; YWHAQ [CancerCellMap, HPRD, NetPath, Wang; PMID 12919677]

Intercellular roles and location: adhesion, cell adhesion, cell surface, extracellular, intracellular, ligand regulator, matrix adhesion, plasma membrane, plasma membrane transmembrane, receptor, transmembrane, transmembrane predicted
SIGNOR pathways: Integrin Signaling
NetPath pathways: Alpha6 Beta4 Integrin; Epidermal growth factor receptor (EGFR)

Target: ITGB4
Identifier: P16144
Protein name: Integrin beta-4